A compound

[Properties]
  Formula: C25H24O13
  Exact mass: 532.1217
  Mol weight: 532.45

[Reactions]
  Trifolirhizin + Malonyl-CoA <=> this compound + CoA (R07754, EC 2.3.1.115)
  this compound <=> Trifolirhizin (R07755)

[Pathways]
  Isoflavonoid biosynthesis (map00943)

[Classification]
  Lipids > PK  Polyketides > PK12 Flavonoids > PK1207 Pterocarpans
  Phytochemical compounds > Flavonoids > Isoflavonoids > Pterocarpans

The compound described above: (-)-Maackiain-3-O-glucosyl-6''-O-malonate
KEGG compound C16231

[Cross-references]
  PubChem: 47205539
  KNApSAcK: C00019473
  NIKKAJI: J778.692A
